MNXR157764: Glycogen phosphorylase

Reaction: Amylose (MNXM1092566) + D-glucopyranose 1-phosphate (MNXM1364212) = 1,4-alpha-D-glucan (MNXM733515) + phosphate (MNXM9)
Not balanced or not checked.

The same reaction in each source database:
- BiGG GLCP2_1 (Glycogen phosphorylase): D-Glucose 1-phosphate + Amylose = 1,4-alpha-D-glucan + Phosphate
